Main extracellular stimuli and intracellular signaling pathways leading to astrocyte reactivity in ND
Elusive roles for reactive astrocytes in neurodegenerative diseases. Lucile Ben Haim, et al. Front Cell Neurosci. 2015;9:278. PMC4522610, Figure 1

Main extracellular stimuli and intracellular signaling pathways leading to astrocyte reactivity in ND. Dysfunctional neurons, activated microglia, and astrocytes themselves release a wide range of molecules, which bind specific receptors at the astrocyte plasma membrane. These signals activate intracellular pathways such as the JAK/STAT3 pathway (in red), the NF-κB pathway (in orange), the CN/NFAT pathway (in purple), or the MAPK pathway (in green). The JAK/STAT3 pathway is activated by interleukins such as IL-6 or CNTF. Upon cytokine binding, the kinase JAK is activated and STAT3 is recruited to the gp-130 receptor. JAK phosphorylates STAT3, which dimerizes and translocates to the nucleus, where it binds consensus sequences (STAT responsive element, SRE) in the promoter region of its target genes. In astrocytes, the JAK/STAT3 pathway regulates the transcription of gfap, vimentin, and stat3 itself. STAT3 also induces the expression of SOCS3, the endogenous inhibitor of the JAK/STAT3 pathway, which mediates an inhibitory feedback loop. The NF-κB pathway is activated by pro-inflammatory cytokines such as TNFα and IL-1β. The canonical NF-κB pathway involves the activation of the IKK complex by receptor-bound protein kinases, leading to the phosphorylation of IκBα, the master inhibitor of NF-κB. Upon phosphorylation, IκBα is polyubiquinated and targeted to the proteasome for degradation. The NF-κB subunits p50 and p65 then translocate to the nucleus, where they activate the transcription of various target genes such as inducible nitric oxide synthase and cox2. Like the JAK/STAT3 pathway, NF-κB induces the transcription of its own inhibitor, IκBα. The CN/NFAT pathway is activated by cytokines such as TNFα or by glutamate. CN is a Ca2+-dependent phosphatase with many regulatory effects on the NF-κB pathway depending on the initial trigger and cellular context. CN also activates NFAT by dephosphorylation. NFAT binds specific promoter sequences and activates the expression of target genes (cox2). The MAPK pathway is activated by growth factors and cytokines which initiate a phosphorylation cascade. Upon activation, ERK1/2, p38 and c-jun also regulate gene transcription through the activation of a specific set of transcription factors (TF). ND are characterized by intracellular and/or extracellular depositions of pathologic proteins (such as Aβ, Tau, and mHtt, which are shown in blue). In ND, pathological proteins can either be endogenously expressed or internalized by astrocytes. They represent “danger associated molecular patterns” that bind specific pattern recognition receptors (PRR) at the membrane or within astrocytes. These abnormal proteins can interfere with intracellular signaling pathways, activating or inhibiting various signaling proteins (represented as lightning, see Section Additional levels of Complexity and Figure 3). The precise molecular mechanisms involved in astrocytes are mostly unknown. These complex signaling cascades strongly affect the astrocyte transcriptome and lead to astrocyte reactivity. Abbreviations: NFAT RE, NFAT responsive element; GF-R, Growth factor receptor; GPCR, G-protein coupled receptor.

Automatic matches of the figure's words to Homo sapiens gene names (unchecked): SOD1, CNTF, IL6, IL1B, SOCS3, STAT3, MT-CO2, TF, GFAP
